psmd12 (ZFIN:ZDB-GENE-030131-617)
Organism: Danio rerio
Type: Gene Ontology causal activity model

Annotated activities:
- psmd12 acts causally upstream of or within brain development [mutant phenotype: PMID 28132691]
- psmd12 acts causally upstream of or within cranial skeletal system development [mutant phenotype: PMID 28132691]
- psmd12 acts causally upstream of or within kidney development [mutant phenotype: PMID 28132691]